MNXR179752: ATHEX3/HEXO2 (BETA-HEXOSAMINIDASE 2); beta-N-acetylhexosaminidase/ hexosaminidase/ hydrolase, hydrolyzing O-glycosyl compounds

Reaction: N-acetyl-alpha-D-galactosamine + G08421 = G13033 + H2O
Not balanced or not checked.
Compounds:
- N-acetyl-alpha-D-galactosamine (MNXM1105934; chebi:40356), C8H15NO6, charge 0, SMILES CC(=O)N[C@@H]1[C@@H](O)[C@@H](O)[C@@H](CO)O[C@@H]1O
- G08421 (MNXM9325; keggG:G08421)
- G13033 (MNXM9280; keggG:G13033)
- H2O (WATER; mnx:WATER), H2O, charge 0, SMILES [H]O[H]
EC numbers: 3.2.1.52 (beta-N-acetylhexosaminidase)

The same reaction in each source database:
- ModelSEED rxn31349 (ATHEX3/HEXO2 (BETA-HEXOSAMINIDASE 2); beta-N-acetylhexosaminidase/ hexosaminidase/ hydrolase, hydrolyzing O-glycosyl compounds; ATHEX3/HEXO2 (BETA-HEXOSAMINIDASE 2); R_R07809_c; beta-N-acetylhexosaminidase/ hexosaminidase/ hydrolase, hydrolyzing O-glycosyl compounds): H2O + G13033 = N-Acetyl-D-chondrosamine + G08421
